Biosynthesis of conglobatin in Streptomyces conglobatus

Organism: Streptomyces conglobatus (NCBI taxon 1653203)
Biosynthetic class: NRPS, Type I
Locus: LN849060.1
Annotation: completeness unknown, quality questionable.

Compounds
- conglobatin: C28H38N2O6, 498.2730 Da; SMILES C[C@@H]1C[C@H](C)[C@H](CC2=CN=CO2)OC(=O)\C(C)=C/[C@H](C)C[C@H](C)[C@H](CC2=CN=CO2)OC(=O)\C(C)=C/1; bioactivity: cytotoxic; database ids npatlas:NPA06600

Genes, in cluster order
- orf10 (CRI73788.1; 332 aa, - strand): LysR family transcriptional regulator. predicted role: regulatory
- orf9 (CRI73789.1; 399 aa, - strand): glycine acetyltransferase. predicted role: biosynthetic, additional; domain order Aminotran_1_2
- orf8 (CRI73790.1; 342 aa, - strand): L-threonine 3-dehydrogenase. predicted role: biosynthetic, additional; domains ADH_N, ADH_zinc_N; EC 1.1.1.103
- orf7 (CRI73791.1; 207 aa, + strand): transcriptional regulator, TetR family. predicted role: regulatory
- orf6 (CRI73792.1; 349 aa, + strand): hypothetical protein
- orf5 (CRI73793.1; 366 aa, + strand): hypothetical protein
- orf4 (CRI73794.1; 216 aa, - strand): putative methyltransferase. predicted role: biosynthetic, additional
- orf3 (CRI73795.1; 163 aa, - strand): putative transcriptional regulator, MerR family. predicted role: regulatory
- orf2 (CRI73796.1; 316 aa, + strand): short-chain dehydrogenase/reductase SDR. predicted role: biosynthetic, additional; domain order PKS_KR
- orf1 (CRI73797.1; 443 aa, - strand): glutamate dehydrogenase. EC 1.4.1.4
- congD (CRI73798.1; 2124 aa, - strand): CongD protein. predicted role: biosynthetic; domain order PKS_Docking_Nterm - PKS_KS(Modular-KS) - PKS_AT - PKS_DH - PKS_KR - ACP - Thioesterase
- congC (CRI73799.1; 4448 aa, - strand): CongC protein. predicted role: biosynthetic; domain order PKS_AT - PKS_PP - PKS_KS(Modular-KS) - PKS_AT - PKS_KR - PKS_PP - PKS_KS(Modular-KS) - PKS_AT - PKS_DH - PKS_ER - PKS_KR - PKS_PP - PKS_Docking_Cterm
- congA (CRI73800.1; 1209 aa, + strand): loading module of NRPS-PKS. predicted role: biosynthetic; domain order AMP-binding - PCP
- congE (CRI73801.1; 376 aa, + strand): hypothetical protein
- congB (CRI73802.1; 855 aa, + strand): CongB protein. predicted role: biosynthetic, additional; domain order PKS_KS(Hybrid-KS) - PKS_PP
- orfR1 (CRI73803.1; 195 aa, + strand): LuxR family transcriptional regulator
- CRI73804.1 (78 aa, + strand): hypothetical protein
- CRI73805.1 (131 aa, + strand): hypothetical protein
- CRI73806.1 (154 aa, + strand): hypothetical protein

References: PMID 26091168